Pathway figure: Metformin (MET) AMPK dependent signaling
Paper: Metformin as Potential Therapy for High-Grade Glioma. Marek Mazurek, et al. Cancers (Basel). 2020 Jan;12(1):210. PMC7016983, F2
Possible Homo sapiens genes, matched automatically to the figure's text: CAD, EIF4B, EIF4E, ULK1, TSC2, TFEB, PML, TBC1D1, RHEB, MTOR

Caption: Metformin (MET) AMPK dependent signaling. An increase of AMP/ATP ratio activates AMPK/TSC2 signaling. TSC2 (Tuberous Sclerosis Complex 2) activation results in RHEB- mTORC 1 complex inhibition (Ras homologue enriched in the brain). Another signaling pathway causing mTORC 1 inhibition is stimulated by hypoxia and DNA damage as a result of MET + Temozolomide (TMZ) and radiation synergistic effect. Hypoxia also inhibits indirectly mTORC1 by PML (promielocitic leukemia protein) activation. The right side of the scheme presents the effects of mTORC1 inhibition in the glioma cell. Inactivated mTORC1 reduces p70S6K (Ribosomal protein S6 kinase) activity resulting in the decrease of CAD (trifunctional multi-domain: carbamoyl-phosphate synthetase 2, aspartate transcarbamylase, and dihydroorotase). Reduced CAD limits pirimidine synthesis in GBM cells. Collaterally, the reduction of p70S6K activity has a negative influence on EF2 (Elongation factor 2) andeIF4B (Eukaryotic translation initiation factor 4B) leading to limited protein synthesis. Contrary, the deactivation of mTORC1 promotes ULK-1(autophagy activating kinase) and TFEB (Transcription factor EB) proautophagic factors supporting new lysosomes formation. The left side of scheme presents AMPK’s direct effect on lipids and glucose metabolism in GBM. Concerning lipids, AMPK promotes ATGL (Adipose triglyceride lipase) activity resulting in fatty acids’ catabolism, and regulates ACC’s (Acetyl-CoA carboxylase) activity in fatty acids synthesis. Additionally, it reduces HMG-CoA’s (HMG-CoA reductase) activity resulting in the reduction of cholesterol synthesis. As far as glucose metabolism is concerned, AMPK inhibits glycogen formation limiting GS (glycogenesis), promoting TBC1D1 (TBC1 domain family member 1) and it increases glucose uptake and glycolysis. To sum up, AMPK inhibits mTOR and improves metabolic reprogramming, which consequently suppresses tumor growth.
